Curated chemical-gene interactions, Comparative Toxicogenomics Database
Organism: Lumbriculus variegatus

Effects on cell and tissue processes:
- 1,3-bis(4-hydroxyphenyl)-4-methyl-5-(4-(2-piperidinylethoxy)phenol)-1H-pyrazole inhibits the reaction [the compound results in increased positive regulation of heart rate], in Blood Vessels (PMID 34119654)
- 4-(6-bromo-1,3-benzodioxol-5-yl)-3a,4,5,9b-3H-cyclopenta(c)quinoline inhibits the reaction [the compound results in increased positive regulation of heart rate], in Blood Vessels (PMID 34119654)
- the compound results in increased positive regulation of heart rate, in Blood Vessels (PMID 34119654)
- Fulvestrant inhibits the reaction [the compound results in increased positive regulation of heart rate], in Blood Vessels (PMID 34119654)

Compound: bisphenol A (MeSH C006780)
